SUFU (suppressor of fused homolog (Drosophila))
Signalling relations curated in SPIKE. Organism: Homo sapiens.

Upstream: MIR378A inhibits (-) SUFU [Lee 2007, PMID 18077375]
Downstream: SUFU activates (+) the regulation of GLI3 by GSK3B by physical interaction, acting on GSK3B [Kise 2009, PMID 19622347]
Downstream: SUFU inhibits (-) GLI1 by physical interaction [Cheng 2008, PMID 19055941]
Downstream: SUFU activates (+) GLI3 by indirect. Sufu has  been shown to recruit GSK3b for Gli3 for processing, yielding the potent and pan-dominant Gli3 repressor [Stecca 2010, PMID 20083481]
Interacts with: STK36 (Y2H) [PMID 10806483, 17145710]; HMGA1 (IP) [PMID 16189514]; LGALS3 (IP) [PMID 16189514]; ZNF764 (Y2H) [PMID 16189514, 17145710]; ZNF446 (Y2H) [PMID 17145710]; GLIS3 (IP) [PMID 16189514]; SAP18 (IP) [PMID 11960000, 16189514]; GIGYF1 (IP) [PMID 16713569]; QPRT (IP) [PMID 16189514]; MACROH2A1 (IP) [PMID 16713569]; RCN3 (IP) [PMID 16189514]; GLI1 (IP) [PMID 12426310, 16189514]; BTRC (IP) [PMID 16189514]; GLI3 (Y2H) [PMID 10564661, 17145710]; ZNF263 (IP) [PMID 16189514]; GLI2 [PMID 10564661]; MID1IP1 (IP) [PMID 16189514]; PEX26 (IP) [PMID 16189514]